Organism: Pseudomonas aeruginosa PAO1
Location: Outer Membrane
General function: transport
Specific function: porin activity

Gene Ontology
Component: integral component of membrane
Function: porin activity
Process: transport

Protein: OprQ (oprQ, PA2760); also called oprQ